Gene gating and mRNA export

Organism: Plasmodium falciparum 3D7
Source: Malaria Parasite Metabolic Pathways (MPMP)

Roles in the map and the genes that fill them:
- Ada1 (EC 3.5.4.6): PF3D7_1329400 (AMP deaminase)
- Ada2b: PF3D7_1014600 (transcriptional coactivator ADA2)
- Ataxin-3 (EC 3.4.19.12): PF3D7_1226800 (ataxin-3, putative)
- BTZ: PF3D7_1415400 (btz domain-containing protein, putative)
- Cdc31: PF3D7_1027700 (centrin-3)
- Dbp5 (EC 3.6.4.13): PF3D7_1459000 (ATP-dependent RNA helicase DBP5)
- ENY2: PF3D7_1243600 (translation initiation factor SUI1, putative)
- Gbp2: PF3D7_1006800 (G-strand-binding protein 2)
- GCN5 (EC 2.3.1.48): PF3D7_0823300 (histone acetyltransferase GCN5)
- MAGO: PF3D7_0725200 (mago nashi protein homologue, putative)
- Mex67: PF3D7_0105600 (ftsj-like methyltransferase, putative)
- Mlp1: PF3D7_1335400 (reticulocyte binding protein 2 homologue a)
- Mlp2: PF3D7_1036400 (liver stage antigen 1)
- Mtr2: PF3D7_1427900 (leucine-rich repeat protein)
- Nab2: PF3D7_0623100 (nuclear polyadenylated rna-binding protein nab2)
- non-stop (EC 3.4.19.12): PF3D7_0904600 (ubiquitin specific protease, putative)
- Npl3: PF3D7_1022400 (serine/arginine-rich splicing factor 4)
- Pol II (EC 2.7.7.6): PF3D7_0110400 (DNA-directed RNA polymerase II subunit RPB9, putative); PF3D7_0205500 (DNA-directed RNA polymerase II 16 kDa subunit, putative); PF3D7_0208700 (shs2 domain-containing protein, putative); PF3D7_0215700 (DNA-directed RNA polymerase II subunit RPB2); PF3D7_0318200 (DNA-directed RNA polymerase II subunit RPB1); PF3D7_0708100 (DNA-directed RNA polymerases I, II, and III subunit RPABC5, putative); PF3D7_0923000 (DNA-directed RNA polymerase II subunit RPB3); PF3D7_1213700 (DNA-directed RNA polymerases I, II, and III subunit RPABC3, putative); PF3D7_1304900 (DNA-directed RNA polymerase II subunit RPB11, putative); PF3D7_1364800 (DNA-directed RNA polymerases I, II, and III subunit RPABC1, putative)
- Sac3 (EC 3.1.3.36): PF3D7_0802500 (inositol 5-phosphatase, putative)
- Spt7: PF3D7_0203000 (repetitive organellar protein, putative)
- Sub2 (EC 3.6.4.13): PF3D7_0209800 (ATP-dependent RNA helicase UAP56)
- Sus1: PF3D7_1243600 (translation initiation factor SUI1, putative)
- Taf10: PF3D7_0522200 (transcription initiation factor TFIID subunit 10, putative)
- Taf5: PF3D7_0510800 (WD repeat-containing protein, putative)
- Tho2: PF3D7_1249800 (THO complex subunit 2, putative)
- Thp1: PF3D7_0205400 (PCI domain-containing protein, putative)
- Thp2: PF3D7_0113800 (DBL containing protein, unknown function)
- Tom 1: PF3D7_0510800 (WD repeat-containing protein, putative); PF3D7_1307700 (Tom1-like protein, putative)
- Tra1: PF3D7_0708400 (heat shock protein 90)
- Ubp8 (EC 3.4.19.12): PF3D7_1414700 (ubiquitin carboxyl-terminal hydrolase, putative)
- Yra1: PF3D7_0615700 (tho complex subunit 4, putative)

Category: Genetic Information Processing > Transcription- Biogenesis of RNA
